Heme O biosynthesis in Edwardsiella ictaluri (strain 93-146)

Class: Porphyrin-containing compound metabolism

Sub-pathway: heme O from protoheme
Step 1 of 1: Protoheme IX farnesyltransferase, gene cyoE (NT01EI_2223), UniProt C5BFX0, EC 2.5.1.141
  heme b + (2E,6E)-farnesyl diphosphate + H2O = Fe(II)-heme o + diphosphate [RHEA:28070]
  Location: Cell inner membrane; Multi-pass membrane protein
  Function: Converts heme B (protoheme IX) to heme O by substitution of the vinyl group on carbon 2 of heme B porphyrin ring with a hydroxyethyl farnesyl side group.
  Evidence for the pathway: by sequence model
